# hsa-miR-448

Organism: Homo sapiens
Source: miRTarBase
Content: experimentally tested microRNA to target interactions; genes are those of the organism named

Repressed targets with strong evidence (9):
- CXCL12 (C-X-C motif chemokine ligand 12): Luciferase reporter assay, qRT-PCR; PMID 26103953
- MAP2K1 (mitogen-activated protein kinase kinase 1): qRT-PCR, Western blot; PMID 24960059
- BCL2 (BCL2 apoptosis regulator): qRT-PCR, Western blot; PMID 24960059
- ADAM10 (ADAM metallopeptidase domain 10): Luciferase reporter assay, qRT-PCR, Western blot; PMID 26852749
- SATB1 (SATB homeobox 1): Immunohistochemistry, Luciferase reporter assay, qRT-PCR, Western blot (site AUUGUUGUAUGCAA); PMID 20798686
- KDM2B (lysine demethylase 2B): ChIP-seq, Luciferase reporter assay, qRT-PCR, Western blot; PMID 26989077
- MPPED2 (metallophosphoesterase domain containing 2): Luciferase reporter assay, qRT-PCR, Western blot (site aucuaGCGGCCUUUAUAUCGAa, gaGGGAUUUAUUCAUAUGCAa); PMID 27698780
- ITPR1 (inositol 1,4,5-trisphosphate receptor type 1): qRT-PCR, Western blot; PMID 24960059
- IGF1R (insulin like growth factor 1 receptor): Luciferase reporter assay, qRT-PCR, Western blot; PMID 27508021

Weak evidence from HITS-CLIP, PMID 21572407 (2):
- FAM47E-STBD1 (FAM47E-STBD1 readthrough)
- MED28 (mediator complex subunit 28)

Weak evidence from HITS-CLIP, PMID 23313552 (1):
CERK

Weak evidence from HITS-CLIP, PMID 23824327 (10):
P2RY1 ABCC12 CRIPT IL21R SOCS7 SH3PXD2A COX15 SLC1A4 KANK4 LPAR3

Weak evidence from HITS-CLIP, PMID 27418678 (4):
CD36 MIMS2 REEP5 RPS6KA5

Weak evidence from PAR-CLIP, HITS-CLIP, PMID 21572407 (2):
- ACSL4 (acyl-CoA synthetase long chain family member 4)
- RRAGC (Ras related GTP binding C)

Weak evidence from PAR-CLIP, PMID 20371350 (7):
- GHITM (growth hormone inducible transmembrane protein)
- PURA (purine rich element binding protein A)
- ZCCHC14 (zinc finger CCHC-type containing 14)
- ZBTB43 (zinc finger and BTB domain containing 43)
- ARID1A (AT-rich interaction domain 1A)
- USP9Y (ubiquitin specific peptidase 9 Y-linked)
- ARF6 (ARF GTPase 6)

Weak evidence from PAR-CLIP, PMID 21572407 (17):
- GDNF (glial cell derived neurotrophic factor)
- HSPA13 (heat shock protein family A (Hsp70) member 13)
- FBXO28 (F-box protein 28)
- CBFB (core-binding factor subunit beta)
- FRS2 (fibroblast growth factor receptor substrate 2)
- SS18 (SS18 subunit of BAF chromatin remodeling complex)
- ERRFI1 (ERBB receptor feedback inhibitor 1)
- ARF1 (ARF GTPase 1)
- LINC00955 (long independently transcribed non-coding RNA 955)
- DAPK1 (death associated protein kinase 1)
- GRID2 (glutamate ionotropic receptor delta type subunit 2)
- KLHL28 (kelch like family member 28)
- LAMC1 (laminin subunit gamma 1)
- TWF1 (twinfilin actin binding protein 1)
- SUPT7L (SPT7 like, STAGA complex subunit gamma)
- PPP1R12A (protein phosphatase 1 regulatory subunit 12A)
- RNF6 (ring finger protein 6)

Weak evidence from PAR-CLIP, PMID 22012620 (4):
GULP1, SELENOS, SNTB2, UNKL

Weak evidence from PAR-CLIP, PMID 22100165 (1):
- TRIM38 (tripartite motif containing 38)

Weak evidence from PAR-CLIP, PMID 23446348 (23):
- ABHD18 (abhydrolase domain containing 18)
- ACVR1B (activin A receptor type 1B)
- BTG3 (BTG anti-proliferation factor 3)
- CENPQ (centromere protein Q)
- CEP97 (centrosomal protein 97)
- COPS8 (COP9 signalosome subunit 8)
- DDIT4 (DNA damage inducible transcript 4)
- DTX4 (deltex E3 ubiquitin ligase 4)
- ENTHD1 (ENTH domain containing 1)
- GRIK3 (glutamate ionotropic receptor kainate type subunit 3)
- MMADHC (metabolism of cobalamin associated D)
- MTPN (myotrophin)
- PIK3R1 (phosphoinositide-3-kinase regulatory subunit 1)
- PMAIP1 (phorbol-12-myristate-13-acetate-induced protein 1)
- PURG (purine rich element binding protein G)
- SETD5 (SET domain containing 5)
- TBPL1 (TATA-box binding protein like 1)
- TBX20 (T-box transcription factor 20)
- TECRL (trans-2,3-enoyl-CoA reductase like)
- THSD7A (thrombospondin type 1 domain containing 7A)
- USP6NL (USP6 N-terminal like)
- ZNF354B (zinc finger protein 354B)
- ZNF703 (zinc finger protein 703)

Weak evidence from PAR-CLIP, PMID 23592263 (13):
ANKRD33B, ERGIC2, HSPA8, ULBP2, SEPTIN8, KIAA1191, MKNK2, FXR1, RAET1L, CCND1, CDKN1B, CTTN, TFAM

Weak evidence from PAR-CLIP, PMID 24398324 (1):
- HSPA4L (heat shock protein family A (Hsp70) member 4 like)

Weak evidence from PAR-CLIP, PMID 27292025 (5):
- HOXA11 (homeobox A11)
- MAGEA3 (MAGE family member A3)
- MAGEA6 (MAGE family member A6)
- QTRT2 (queuine tRNA-ribosyltransferase accessory subunit 2)
- STC2 (stanniocalcin 2)
